Caption: Schematic showing that under condition of non-oxidative stress, Nrf2 binds to Keap1 and promotes ubiquitination of Nrf2. Oxidative stress induces PRDX5 expression. Up-regulated PRDX5 competes with Keap1 for binding Nrf2 and inhibits ubiquitination of Nrf2 by Keap1. Up-regulation of Nrf2-ARE signaling pathway can promote proliferation and reduce apoptosis of NSCLC.
Paper: PRDX5 as a novel binding partner in Nrf2-mediated NSCLC progression under oxidative stress. Xinming Chen, et al. Aging (Albany NY). 2020 Jan 15;12(1):122-137. PMC6977694, F9
Pathway figure: Schematic showing that under condition of non-oxidative stress, Nrf2 binds to Keap1 and promotes ubiquitination of Nrf2
